S-demethyl-thiocoraline dithiol (cpd35651) in ModelSEED biochemistry

formula C46H53N10O12S6, charge -1, mass 1131.352; SMILES CN1C(=O)CNC(=O)[C@@H](NC(=O)c2nc3ccccc3cc2[O-])CSC(=O)[C@@H](CS)N(C)C(=O)[C@@H](CS)N(C)C(=O)CNC(=O)[C@@H](NC(=O)c2nc3ccccc3cc2O)CSC(=O)[C@@H](CS)N(C)C(=O)[C@H]1CS; InChIKey UKJDQKDOBHAZPZ-VQKSECAYSA-M

MetaCyc CPD-18560

Formed in:
- 4 ATP + 4 S-Adenosyl-L-methionine + 4 L-Cysteine + 2 HQA-D-Cys-Gly-NRPS <=> 4 PPi + 4 AMP + 8 H+ + 2 ACP + S-demethyl-thiocoraline dithiol (rxn46406)
Consumed in:
- 2 S-Adenosyl-L-methionine + S-demethyl-thiocoraline dithiol <=> 2 S-Adenosyl-homocysteine + 2 H+ + thiocoraline dithiol (rxn47682)